MNXR115132: initiation-specific alpha-1,6-mannosyltransferase

Reaction: GDP (MNXM1103285) + H(+) (MNXM1) + Man9GlcNAc2-[protein]  (isomer 9A1,2,3,4B1,3) (MNXM743927) = GDP-alpha-D-mannose (MNXM1104188) + N(4)-{alpha-D-Man-(1->2)-alpha-D-Man-(1->2)-alpha-D-Man-(1->3)-[alpha-D-Man-(1->3)-[alpha-D-Man-(1->2)-alpha-D-Man-(1->6)]-alpha-D-Man-(1->6)]-beta-D-Man-(1->4)-beta-D-GlcNAc-(1->4)-beta-D-GlcNAc}-L-Asn residue (MNXM62948)
Mass and charge balanced.
Compounds:
- GDP (MNXM1103285; chebi:58189), C10H12N5O11P2, charge -3, SMILES NC1=NC2=C(N=CN2[C@@H]2O[C@H](COP(=O)([O-])OP(=O)([O-])[O-])[C@@H](O)[C@H]2O)C(=O)N1
- H(+) (MNXM1; mnx:PROTON), H, charge 1, SMILES [H+]
- Man9GlcNAc2-[protein]  (isomer 9A1,2,3,4B1,3) (MNXM743927; metacycM:Man-16-Man8GlcNAc2-proteins), C74H122N4O57*2, charge 0, SMILES [*]N[C@@H](CC(=O)NC1O[C@H](CO)[C@@H](O[C@@H]2O[C@H](CO)[C@@H](O[C@@H]3O[C@H](CO[C@H]4O[C@H](CO[C@H]5O[C@H](CO)[C@@H](O)[C@H](O)[C@@H]5O[C@H]5O[C@H](CO)[C@@H](O)[C@H](O)[C@@H]5O)[C@@H](O)[C@H](O[C@H]5O[C@H](CO)[C@@H](O)[C@H](O)[C@@H]5O)[C@@H]4O)[C@@H](O)[C@H](O[C@H]4O[C@H](CO[C@H]5O[C@H](CO)[C@@H](O)[C@H](O)[C@@H]5O)[C@@H](O)[C@H](O)[C@@H]4O[C@H]4O[C@H](CO)[C@@H](O)[C@H](O)[C@@H]4O[C@H]4O[C@H](CO)[C@@H](O)[C@H](O)[C@@H]4O)[C@@H]3O)[C@H](O)[C@H]2NC(C)=O)[C@H](O)[C@H]1NC(C)=O)C([*])=O
- GDP-alpha-D-mannose (MNXM1104188; chebi:57527), C16H23N5O16P2, charge -2, SMILES NC1=NC2=C(N=CN2[C@@H]2O[C@H](COP(=O)([O-])OP(=O)([O-])O[C@H]3O[C@H](CO)[C@@H](O)[C@H](O)[C@@H]3O)[C@@H](O)[C@H]2O)C(=O)N1
- N(4)-{alpha-D-Man-(1->2)-alpha-D-Man-(1->2)-alpha-D-Man-(1->3)-[alpha-D-Man-(1->3)-[alpha-D-Man-(1->2)-alpha-D-Man-(1->6)]-alpha-D-Man-(1->6)]-beta-D-Man-(1->4)-beta-D-GlcNAc-(1->4)-beta-D-GlcNAc}-L-Asn residue (MNXM62948; chebi:60628), C68H112N4O52*2, charge 0, SMILES [*]N[C@@H](CC(=O)N[C@@H]1O[C@H](CO)[C@@H](O[C@@H]2O[C@H](CO)[C@@H](O[C@@H]3O[C@H](CO[C@H]4O[C@H](CO[C@H]5O[C@H](CO)[C@@H](O)[C@H](O)[C@@H]5O[C@H]5O[C@H](CO)[C@@H](O)[C@H](O)[C@@H]5O)[C@@H](O)[C@H](O[C@H]5O[C@H](CO)[C@@H](O)[C@H](O)[C@@H]5O)[C@@H]4O)[C@@H](O)[C@H](O[C@H]4O[C@H](CO)[C@@H](O)[C@H](O)[C@@H]4O[C@H]4O[C@H](CO)[C@@H](O)[C@H](O)[C@@H]4O[C@H]4O[C@H](CO)[C@@H](O)[C@H](O)[C@@H]4O)[C@@H]3O)[C@H](O)[C@H]2NC(C)=O)[C@H](O)[C@H]1NC(C)=O)C([*])=O
EC numbers: 2.4.1.232 (initiation-specific alpha-1,6-mannosyltransferase)

The same reaction in each source database:
- MetaCyc 2.4.1.232-RXN: GDP-alpha-D-mannose + Man8(GlcNAc)2-[protein] (isomer 8A1,2,3B1,3) => Man9GlcNAc2-[protein]  (isomer 9A1,2,3,4B1,3) + GDP + H+
- ModelSEED rxn44244: GDP-mannose + Man8GlcNAc2-protein-A123B13 = GDP + Man-16-Man8GlcNAc2-proteins
